NEU1: innate immunity interactions
Curated in InnateDB. Organism: Homo sapiens.

NEU1 interacts with TLR4 (physical association). coimmunoprecipitation, epithelial cell, embryonic kidney cell line, PMID 19430901
TLR2 interacts with NEU1 (physical association). coimmunoprecipitation, epithelial cell, embryonic kidney cell line, PMID 19430901
TLR3 interacts with NEU1 (physical association). coimmunoprecipitation, epithelial cell, embryonic kidney cell line, PMID 19430901